Reaction: NAD+ + Reduced rubredoxin <-> NADH + H+ + Oxidized rubredoxin (SABIO-RK)
Pathways: Fatty acid metabolism
KEGG Reaction: R02000

Clostridium acetobutylicum: rubredoxin---NAD+ reductase (EC 1.18.1.1), P00268, nroR (Q9AL95). Source: Identification of the gene encoding NADH-rubredoxin oxidoreductase in Clostridium acetobutylicum (PMID 11444870).
  - NADH + Oxidized rubredoxin + H+ => NAD+ + Reduced rubredoxin; rate law Michaelis-Menten; recombinant; pH 7, 25 °C; kcat 724 s^-1, Vmax 0.01717 katal g^-1, Km(Oxidized rubredoxin) 5.3e-06 M, concentration(Oxidized rubredoxin) 1e-07 to 4.14e-05 M, concentration(NADH) 0.00018 M, kcat/Km(Oxidized rubredoxin) 1.366e+08 M^-1 s^-1
Clostridium acetobutylicum: rubredoxin---NAD+ reductase (EC 1.18.1.1), P96745, nroR (Q9AL95). Source: Identification of the gene encoding NADH-rubredoxin oxidoreductase in Clostridium acetobutylicum (PMID 11444870).
  - NADH + H+ + Oxidized rubredoxin => Reduced rubredoxin + NAD+; rate law Michaelis-Menten; recombinant; pH 7, 25 °C; concentration(Oxidized rubredoxin) 1e-07 to 1.66e-05 M, kcat/Km(Oxidized rubredoxin) 1.749e+08 M^-1 s^-1, concentration(NADH) 0.00018 M, Km(Oxidized rubredoxin) 3.9e-06 M, kcat 682 s^-1, Vmax 0.01617 katal g^-1
Clostridium acetobutylicum: rubredoxin---NAD+ reductase (EC 1.18.1.1), nroR (Q9AL95). Source: Identification of the gene encoding NADH-rubredoxin oxidoreductase in Clostridium acetobutylicum (PMID 11444870).
  - NADH + H+ + Oxidized rubredoxin => Reduced rubredoxin + NAD+; rate law Michaelis-Menten; recombinant; pH 7, 25 °C; concentration(Oxidized rubredoxin) 1e-07 to 1.66e-05 M, concentration(NADH) 0.00018 M, Km(Oxidized rubredoxin) 3.6e-06 M, kcat/Km(Oxidized rubredoxin) 1.719e+08 M^-1 s^-1, kcat 619 s^-1, Vmax 0.01467 katal g^-1
Clostridium acetobutylicum: rubredoxin---NAD+ reductase (EC 1.18.1.1), nroR (Q9AL95), rd (Q9AL94). Source: Identification of the gene encoding NADH-rubredoxin oxidoreductase in Clostridium acetobutylicum (PMID 11444870).
  - H+ + NADH + Oxidized rubredoxin => Reduced rubredoxin + NAD+; rate law Michaelis-Menten; recombinant; pH 7, 25 °C; concentration(NADH) 2e-06 to 1.8e-05 M, kcat 400 s^-1, kcat/Km(NADH) 2.299e+07 M^-1 s^-1, Vmax 0.0095 katal g^-1, Km(NADH) 1.74e-05 M, concentration(Oxidized rubredoxin) 1.66e-05 M
  - Oxidized rubredoxin + NADH + H+ => NAD+ + Reduced rubredoxin; rate law Michaelis-Menten; recombinant; pH 7, 25 °C; kcat 400 s^-1, Vmax 0.0095 katal g^-1, concentration(Oxidized rubredoxin) 5e-08 to 1.2e-05 M, concentration(NADH) 0.00018 M, kcat/Km(Oxidized rubredoxin) 4e+08 M^-1 s^-1, Km(Oxidized rubredoxin) 1e-06 M
Clostridium acetobutylicum: rubredoxin---NAD+ reductase (EC 1.18.1.1), nroR (Q9AL95), Q9X709. Source: Identification of the gene encoding NADH-rubredoxin oxidoreductase in Clostridium acetobutylicum (PMID 11444870).
  - Oxidized rubredoxin + NADH + H+ => Reduced rubredoxin + NAD+; rate law Michaelis-Menten; recombinant; pH 7, 25 °C; concentration(NADH) 0.00018 M, Km(Oxidized rubredoxin) 3.6e-06 M, concentration(Oxidized rubredoxin) 1e-07 to 1.66e-05 M, kcat 984 s^-1, kcat/Km(Oxidized rubredoxin) 2.733e+08 M^-1 s^-1, Vmax 0.02333 katal g^-1